Candidate Homo sapiens genes, from OCR of the figure and alias matching: LRP6, LRP5, AXIN1, APC, GSK3B, CTNNB1

Caption: Figure 2. An illustration of the Wnt signaling pathway. Without Wnt ligand stimulation, β-cat is trapped within the “destruction complex,” phosphorylated by the protein kinase GSK-3 and CK-1α at Ser33 and adjacent Ser positions, and subsequently degraded by proteasome (left). Following Wnt ligand stimulation and Dishvelled (Dvl) activation, β-cat escapes the trapping, enters the nucleus and forms the bipartite transcription factor cat/TCF, which leads to the stimulation of Wnt target gene expression (middle). GLP-1 was shown to activate cAMP-dependent protein kinase A (PKA), and stimulate β-cat Ser675 phosphorylation, which is positively associated with its nuclear translocation and Wnt target gene expression (right).
Paper: New insight into the mechanisms underlying the function of the incretin hormone glucagon-like peptide-1 in pancreatic β-cells. Xiaoquan Xiong, et al. Islets. 2012 Nov 1;4(6):359-365. PMC3605164, F2
Pathway figure: New insight into the mechanisms underlying the function of the incretin hormone glucagon-like peptide-1 in pancreatic Beta-cells
